EC 2.3.1.181: lipoyl(octanoyl) transferase (BRENDA)
Reaction: an octanoyl-[acyl-carrier protein] + a protein = a protein N6-(octanoyl)lysine + an [acyl-carrier protein]
Class: Transferases > Acyltransferases > Transferring groups other than aminoacyl groups
Synonyms: ACP: GcvH octanoyltransferase, ACP:protein-N-octanoyltransferase, At1g47578, bLT, LIP2, Lip2p2, LIP3, LipB, LipB octanoyltransferase, LipM, lipoate/octanoate transferase, lipoyl (octanoyl)-acyl carrier protein:protein transferase, lipoyl(octanoyl) transferase, lipoyl(octanoyl)-[acyl-carrier-protein]-protein N-lipoyltransferase, lipoyl(octanoyl)transferase, lipoyltransferase, octanoyl (lipoyl): N-octanoyl (lipoyl) transferase, octanoyl-acyl carrier protein:protein-N-octanoyltransferase, octanoyl-[acyl carrier protein {ACP}]:protein N-octanoyltransferase, octanoyl-[acyl carrier protein]-protein N-octanoyltransferase, octanoyl-[acyl carrier protein]:protein N-octanoyltransferase, octanoyltransferase LipM
MetaCyc pathways: lipoate biosynthesis and incorporation I; lipoate biosynthesis and incorporation III (Bacillus); lipoate biosynthesis and incorporation IV (yeast); lipoate biosynthesis and incorporation V (mammals)
BRENDA pathways: lipoate biosynthesis

Protein:
- Escherichia coli, Neurospora crassa, Pisum sativum, Plasmodium falciparum, Bacillus subtilis, Saccharomyces cerevisiae [Zhao 2005, vanden Boom 1991, Jordan 2003, Jordan 1997, Nesbitt 2005, Guenther 2009, Christensen 2010, Hassan 2011, Hermes 2013]
- Columbia ecotype; Arabidopsis thaliana [Wada 2001]
- gene lipM; Bacillus subtilis [Martin 2011, Christensen 2011]
- wild type and several LipB knockout strains; Escherichia coli [Hermes 2009]
- LIP2 (Q9SXP7); Arabidopsis thaliana [Ewald 2014b]
- LIP2P2 (P0C7R2), LIP2 (Q9SXP7) (LIP2P2 (P0C7R2): isoform Li2p2; LIP2 (Q9SXP7): isoform Li2p); Arabidopsis thaliana [Ewald 2014a]
- LIP2P2 (P0C7R2), LIP2P (Q948J9); Arabidopsis thaliana, Arabidopsis thaliana Col-0 [Martins-Noguerol 2019]
- lipB (P9WK83) (enzyme is considerably upregulated in patients with multiple-drug-resistant Mycobacterium tuberculosis); Mycobacterium tuberculosis, Mycobacterium tuberculosis H37Rv [Ma 2006]
- LIPT1 (O46419); Bos taurus [Fujiwara 2007]
- LIPT2 (A6NK58); Homo sapiens [Bernardinelli 2017]
- Lipt2 (Q9D009); Mus musculus [Cao 2018]

Reaction and mechanism:
- octanoyl-[acyl-carrier protein] + protein = protein 6-N-(octanoyl)lysine + acyl carrier protein (enzyme functions as a cysteine/lysine dyad acyltransferase, where K142 and C176 are acid/base catalysts. Reaction proceeds via an internal thioester intermediate); Mycobacterium tuberculosis [Ma 2006]

Natural substrates and products:
- an octanoyl-[acyl-carrier protein] + a protein -> a protein N6-(octanoyl)lysine + an [acyl-carrier protein]; Bacillus subtilis [Martin 2011]
- an octanoyl-[acyl-carrier protein] + a protein -> a protein N6-(octanoyl)lysine + an [acyl-carrier protein] (LipM specifically modifies the glycine cleavage system protein, GcvH); Bacillus subtilis [Christensen 2011]
- an octanoyl-[acyl-carrier protein] + glycine cleavage system protein -> glycine cleavage system protein-N6-(octanoyl)lysine + an [acyl-carrier protein]; Bacillus subtilis [Christensen 2011]
- octanoyl-[acyl-carrier protein] + a protein -> a protein N6-(octanoyl)lysine + an [acyl-carrier protein]; Bacillus subtilis [Christensen 2010]
- octanoyl-[acyl-carrier protein] + a protein -> a protein N6-(octanoyl)lysine + an [acyl-carrier protein] (LipB (EC 2.3.11.181) is responsible for octanoylation of the E2 components of 2-oxoacid dehydrogenases to provide the substrates of LipA (EC 2.7.7.63), an S-adenosyl-L-methionine radical enzyme that inserts two sulfur atoms into the octanoyl moiety to give the active lipoylated dehydrogenase complexes. LipB accumulates an octanoyl-enzyme intermediate with no sign of a lipoyl-enzyme intermediate); Escherichia coli [Hassan 2011]
- octanoyl-[acyl-carrier protein] + apo-H protein -> APO H-protein N6-(octanoyl)lysine + acyl-carrier protein (LipB reaction represents the first committed step in the biosynthesis of the lipoyl cofactor. apo-H protein is the lipoyl bearing subunit of the glycine cleavage system); Escherichia coli [Nesbitt 2005]
- octanoyl-[acyl-carrier protein] + protein -> protein N6-(octanoyl)lysine + [acyl-carrier protein]; Bos taurus [Fujiwara 2007]
- octanoyl-[acyl-carrier protein] + protein -> protein N6-(octanoyl)lysine + acyl-carrier protein; Escherichia coli [Zhao 2005]
- octanoyl-[acyl-carrier protein] + protein -> protein N6-(octanoyl)lysine + acyl-carrier protein (first committed step in the biosynthesis of lipoyl cofactor. The lipoyl cofactor is essential for the function of glycine cleavage system (H protein)); Escherichia coli [vanden Boom 1991]
- octanoyl-[acyl-carrier protein] + protein -> protein N6-(octanoyl)lysine + acyl-carrier protein (first committed step in the biosynthesis of lipoyl cofactor. The lipoyl cofactor is essential for the function of pyruvate dehydrogenase (E2 domain)); Escherichia coli, Neurospora crassa, Pisum sativum [Jordan 1997]
- octanoyl-[acyl-carrier protein] + protein -> protein N6-(octanoyl)lysine + acyl-carrier protein (first committed step in the biosynthesis of lipoyl cofactor. The lipoyl cofactor is essential for the function of pyruvate dehydrogenase (E2 domain) and of the 2-oxoglutarate dehydrogenase complex); Arabidopsis thaliana [Wada 2001]

Substrates and products:
- Lip3 is unable to modify either lipoyl domains or glycine cleavage system 3 when provided with free octanoate, ATP and MgCl2; Saccharomyces cerevisiae [Hermes 2013]
- pyruvate dehydrogenase E2 domain is exclusively octanoylated by lipoate-protein ligase LPLA, EC 2.7.7.63; Arabidopsis thaliana [Ewald 2014b]
- an octanoyl-[acyl-carrier protein] + a protein -> a protein N6-(octanoyl)lysine + an [acyl-carrier protein]; Bacillus subtilis [Christensen 2011]
- an octanoyl-[acyl-carrier protein] + a protein -> a protein N6-(octanoyl)lysine + an [acyl-carrier protein] (acyl-enzyme intermediate mechanism); Bacillus subtilis [Martin 2011]
- an octanoyl-[acyl-carrier protein] + GCSH protein -> GCSH protein N6-(octanoyl)lysine + an [acyl-carrier protein]; Mus musculus [Cao 2018]
- lipoyl-[acyl-carrier protein] + apo-pyruvate dehydrogenase protein -> ?; Escherichia coli [Jordan 2003]
- octanoyl-[acyl-carrier protein] + [glycine cleavage system 3]-L-lysine -> [glycine cleavage system 3]-N6-octanoyl-L-lysine + acyl-carrier protein (product: in vitro reaction); Saccharomyces cerevisiae [Hermes 2013]
- octanoyl-[acyl-carrier protein] + a protein -> a protein N6-(octanoyl)lysine + an [acyl-carrier protein] (LipB (EC 2.3.11.181) is responsible for octanoylation of the E2 components of 2-oxoacid dehydrogenases to provide the substrates of LipA (EC 2.7.7.63), an S-adenosyl-L-methionine radical enzyme that inserts two sulfur atoms into the octanoyl moiety to give the active lipoylated dehydrogenase complexes. The binding sites for LipB reside both in the lipoyl domain and catalytic core sequences); Escherichia coli [Hassan 2011]
- octanoyl-[acyl-carrier protein] + a protein -> a protein N6-(octanoyl)lysine + an [acyl-carrier protein] (the transfer of the octanoyl group from octanoyl-ACP to Bacillus subtilis GcvH occurs in a LipM-dependent manner. The LipM reaction proceeds through a thioester-linked acyl enzyme intermediate. The LipM active site nucleophile is identified as C150); Bacillus subtilis [Christensen 2010]
- octanoyl-[acyl-carrier protein] + alpha-ketoglutarate dehydrogenase apo-E2 domain -> alpha-ketoglutarate dehydrogenase E2-domain N6-(octanoyl)lysine + acyl-carrier protein; Arabidopsis thaliana [Ewald 2014a, Ewald 2014b]
- octanoyl-[acyl-carrier protein] + apo-E2 domain -> apo E2-domain protein N6-(octanoyl)lysine + acyl-carrier protein (reaction proceeds through an acyl-enzyme intermediate); Escherichia coli [Zhao 2005]
- octanoyl-[acyl-carrier protein] + apo-H protein -> apo-H protein N6-(octanoyl)lysine + acyl-carrier protein (apo-H protein is the lipoyl bearing subunit of the glycine cleavage system); Escherichia coli [Nesbitt 2005]
- octanoyl-[acyl-carrier protein] + apo-pyruvate dehydrogenase protein -> apo-pyruvate dehydrogenase protein N6-(octanoyl)lysine + acyl-carrier protein; Escherichia coli [Jordan 2003]
- octanoyl-[acyl-carrier protein] + glycine dehydrogenase H-protein -> glycine dehydrogenase H-protein N6-(octanoyl)lysine + acyl-carrier protein (product: glycine dehydrogenase H-protein can be octanoylated both by Lip2 or by lipoate-protein ligase LPLA, EC 2.7.7.63); Arabidopsis thaliana [Ewald 2014b]
- octanoyl-[acyl-carrier protein] + protein -> protein N6-(octanoyl)lysine + acyl-carrier protein; Escherichia coli, Neurospora crassa, Pisum sativum [Jordan 1997]
- octanoyl-[acyl-carrier protein] + pyruvate dehydrogenase apo-E2 domain -> pyruvate dehydrogenase apo E2-domain N6-(octanoyl)lysine + acyl-carrier protein; Arabidopsis thaliana [Ewald 2014a]
- octanoyl-CoA + [glycine cleavage system 3]-L-lysine -> [glycine cleavage system 3]-N6-octanoyl-L-lysine + CoA; Saccharomyces cerevisiae [Hermes 2013]
- octanoyl-CoA + [oxoglutarate dehydrogenase]-L-lysine -> [oxoglutarate dehydrogenase]-N6-octanoyl-L-lysine + CoA; Saccharomyces cerevisiae [Hermes 2013]
- octanoyl-CoA + [pyruvate dehydrogenase]-L-lysine -> [pyruvate dehydrogenase]-N6-octanoyl-L-lysine + CoA; Saccharomyces cerevisiae [Hermes 2013]

Activators (+):
- KHCO3 (100 mM, slight activation); Escherichia coli [Nesbitt 2005]
- LipL (is essential for lipoic acid synthesis, but has no detectable octanoyltransferase or ligase activity either in vitro or in vivo. It catalyses the amidotransfer (transamidation) of the octanoyl moiety from octanoyl-GcvH to the E2 subunit of pyruvate dehydrogenase); Bacillus subtilis [Christensen 2011]
- NaOAc (100 mM, slight activation); Escherichia coli [Nesbitt 2005]

Inhibitors (-):
- octanoyl-CoA (0.5 mM, 67% inhibition); Escherichia coli [Nesbitt 2005]

KM:
- 0.001 mM for lipoyl-[acyl-carrier protein]; Escherichia coli [Jordan 2003]
- 0.0102 mM for octanoyl-[acyl-carrier protein] (pH 7.2, 37°C); Escherichia coli [Nesbitt 2005]
- 0.0132 mM for apo-H protein (pH 7.2, 37°C); Escherichia coli [Nesbitt 2005]

kcat:
- 0.2 s-1 for apo-H protein (pH 7.2, 37°C); Escherichia coli [Nesbitt 2005]
- 0.2 s-1 for octanoyl-[acyl-carrier protein] (pH 7.2, 37°C); Escherichia coli [Nesbitt 2005]

Specific activity:
- 0.54 µmol/min/mg; Escherichia coli [Nesbitt 2005]

Function:
- evolution (LipM and LipL phylogenetic tree analysis, overview); Bacillus subtilis [Christensen 2011]
- malfunction (DELTAlipL strains are unable to synthesize lipoic acid despite the presence of LipM and the sulfur insertion enzyme, LipA, which should suffice for lipoic acid biosynthesis. Strain NM57 DELTAlipM is auxotrophic for lipoic acid when grown in minimal medium but grew as well as the wild type strain JH642 in the presence of lipoic acid); Bacillus subtilis [Martin 2011]
- malfunction (first 31 amino acids of the N-terminus of LIPT2 represent a mitochondrial targeting sequence and inhibition of the transit of LIPT2 to the mitochondrion results in apoptotic cell death associated with activation of the apoptotic volume decrease current in normotonic conditions, as well as over-activation of the swelling-activated chloride current, mitochondrial membrane potential collapse, caspase-3 cleavage and nuclear DNA fragmentation); Homo sapiens [Bernardinelli 2017]
- malfunction (lack of the AtLIP2p2 isoform results in decrease in palmitic acid, 16:0, and polyunsaturated fatty acids at the expenses of oleate and significant increases of the seed oil content); Arabidopsis thaliana [Martins-Noguerol 2019]
- malfunction (the silencing of Lip2p1 results in a significant decrease in 16:0 and 18:3 fatty acids accompanied by an increase in 18:1 and 18:2 content); Arabidopsis thaliana [Martins-Noguerol 2019]
- metabolism (The LipB octanoyltransferase catalyzes the first step of lipoic acid synthesis in Escherichia coli, transfer of the octanoyl moiety from octanoyl-acyl carrier protein to the lipoyl domains of the E2 subunits of the 2-oxoacid dehydrogenases of aerobic metabolism.); Escherichia coli [Hermes 2009]
- metabolism (The apicoplast-specific LipB is dispensable for parasite growth due to functional redundancy of the parasites lipoic acid/octanoic acid ligases/transferases.); Plasmodium falciparum [Guenther 2009]
- metabolism (the enzyme initiates lipoyl group assembly); Mus musculus [Cao 2018]
- metabolism (the enzyme is involved in the biosynthesis of lipoyl cofactor); Arabidopsis thaliana [Martins-Noguerol 2019]
- metabolism (the enzyme is involved in the biosynthesis of the lipoyl cofactor); Arabidopsis thaliana [Martins-Noguerol 2019]
- metabolism (the enzyme is involved in the post-translational modification of key energy metabolism enzymes in humans); Homo sapiens [Bernardinelli 2017]
- physiological function (LipB (EC 2.3.11.181) is responsible for octanoylation of the E2 components of 2-oxoacid dehydrogenases to provide the substrates of LipA (EC 2.7.7.63), an S-adenosyl-L-methionine radical enzyme that inserts two sulfur atoms into the octanoyl moiety to give the active lipoylated dehydrogenase complexes); Escherichia coli [Hassan 2011]
- physiological function (LipM is required for modification of lipoyl domains by the biosynthetic pathway, it is responsible for octanoyl transfer in vivo requirement for LipL. But LipM is only required for the endogenous lipoylation pathway, whereas LipL also plays a role in lipoic acid scavenging); Bacillus subtilis [Martin 2011]
- physiological function (LipM specifically modifies the glycine cleavage system protein, GcvH. GcvH is required in Bacillus subtilis lipoic acid biosynthesis, overview. LipM is an octanoyltransferase required for lipoic acid synthesis, and LipL is essential for lipoic acid synthesis, but has no detectable octanoyltransferase or ligase activity either in vitro or in vivo, it catalyses the amidotransfer (transamidation) of the octanoyl moiety from octanoyl-glycine cleavage system protein to the E2 subunit of pyruvate dehydrogenase); Bacillus subtilis [Christensen 2011]
- physiological function (octanoyltransferase Lip2 specifically modifies glycine cleavage system 3 using octanoyl-ACP from mitochondrial FA biosynthesis. When all glycine cleavage system 3 is octanoylated, octanoyl-ACP accumulates. An octanoyl-ACP: CoA transferase transfers the octanoyl moiety to CoA, providing substrate for octanoyltransferase Lip3 to modify pyruvate dehydrogenase and oxoglutarate dehydrogenase. Complementation of the Escherichia coli DELTAlipB DELTAlplA strain by expression of Lip3 requires a host-encoded acyl-CoA synthase); Saccharomyces cerevisiae [Hermes 2013]
- physiological function (two redundant LIP2 isoforms, LIP2p and LIP2p2, operate in plastids of Arabidopsis. The combined deletion of the two isoenzymes is embryolethal. Disruption of the LIP2p gene in the T-DNA insertion line SALK_031372 does not result in any visible phenotypic alterations relative to the wild type); Arabidopsis thaliana [Ewald 2014a]
- physiological function (two redundant LIP2 isoforms, LIP2p and LIP2p2, operate in plastids of Arabidopsis. The combined deletion of the two isoenzymes is embryolethal. LIP2p2 complements a lipoylation-deficient Escherichia coli mutant); Arabidopsis thaliana [Ewald 2014a]

Localisation:
- mitochondrion; Neurospora crassa, Pisum sativum, Arabidopsis thaliana, Bos taurus [Jordan 1997, Wada 2001, Fujiwara 2007, Ewald 2014b]
- plastid; Arabidopsis thaliana [Ewald 2014a, Martins-Noguerol 2019]

Source tissue:
- leaf; Arabidopsis thaliana [Wada 2001, Ewald 2014a]
- liver; Bos taurus [Fujiwara 2007]
- root; Arabidopsis thaliana [Ewald 2014a]

Variants:
- Escherichia coli wild type strain and several spontaneous LipB knockout strains are used; Escherichia coli [Hermes 2009]
- construction of strain NM57 in which lipM is replaced with a kanamycin-resistance determinant. Gene lipM is placed under control of a xylose-inducible promoter PxylA is introduced into the DELTAlipM strain NM57 giving the lipM amyE::PxylA-lipM strain NM08. LipM can be functionally replaced by expression of Escherichia coli lipB, expression of Escherichia coli lipB allows growth of Bacillus subtilis DELTAlipL or DELATlipM strains in the absence of supplements. In contrast, growth of an Escherichia coli DELTAlipB strain can be complemented with lipM, but not lipL; Bacillus subtilis [Martin 2011]
- C137A/C169A (mutant protein retains trace activity); Escherichia coli [Zhao 2005]
- C150A (loss of the overall catalytic activity and an inability to form the acyl-enzyme intermediate); Bacillus subtilis [Christensen 2010]
- C150S (loss of the overall catalytic activity and an inability to form the acyl-enzyme intermediate); Bacillus subtilis [Christensen 2010]
- C169A (mutant enzyme retains trace activity, mutant enzyme forms an octanoyl-LpiB species that is not catalytically competent); Escherichia coli [Zhao 2005]
- C169S (mutant enzyme has no activity, mutant enzyme forms an octanoyl-LpiB species that is not catalytically competent); Escherichia coli [Zhao 2005]
- C169S (the hydrolyzed C169S mutant protein shows higher methyl octanoate levels than those of the wild type protein preparations); Escherichia coli [Hassan 2011]
- K165A (mutant has weakened catalytic ability); Bacillus subtilis [Christensen 2010]
- K165R (mutant remains active); Bacillus subtilis [Christensen 2010]

Subunits:
- monomer (1 * 14000, SDS-PAGE); Bacillus subtilis [Christensen 2010]

Molecular weight:
- 10000 Da (monomer, gel filtration); Escherichia coli [Nesbitt 2005]
- 14000 Da (gel filtration); Bacillus subtilis [Christensen 2010]
- 26220 Da (MALDI mass spectrometry); Escherichia coli [Hassan 2011]
- 29000 Da (trimer, gel filtration); Escherichia coli [Nesbitt 2005]

pH optimum:
- 7 (assay at); Bacillus subtilis [Christensen 2010]
- 7.5; Escherichia coli [Nesbitt 2005]
- 7.8 (assay of lipoylation); Bos taurus [Fujiwara 2007]

pH range:
- 6-9 (pH 6.0: about 65% of maximal activity, pH 9.0: about 40% of maximal activity); Escherichia coli [Nesbitt 2005]

Temperature optimum:
- 37 °C (assay at); Bacillus subtilis [Christensen 2010]
- 37 °C (assay of lipoylation); Bos taurus [Fujiwara 2007]

Crystal structure:
- enzyme shows thioether-linked active site complex with decanoic acid. Structural comparison with lipoate protein ligase A; Mycobacterium tuberculosis [Ma 2006]
- the crystal structure of lipoyltransferase in complex with lipoyl-AMP is determined at a resolution of 2.1 A; Bos taurus [Fujiwara 2007]

Cloning:
- expression in Escherichia coli; Bacillus subtilis [Christensen 2010]
- expression in Escherichia coli DH5alpha cells; Mus musculus [Cao 2018]
- for expression in Escherichia coli BL21DE3 pLysS cells; Bos taurus [Fujiwara 2007]
- gene lipM, complements a lipB-defective Escherichia coli mutant strain; Bacillus subtilis [Martin 2011]
- His-tagged LipB; Escherichia coli [Jordan 2003]
- N-terminal hexahistidine-tagged apo-H protein; Escherichia coli [Nesbitt 2005]
- wild-type and mutant His-tagged LipB proteins; Escherichia coli [Zhao 2005]

Purification:
- hydroxylapatite and DEAE-Sepharose columns are used for the purification of the recombinant protein and for the purification of lipoyltransferase from bovine liver mitochondria; Bos taurus [Fujiwara 2007]
- isolation and properties of a very stable complex between LipB and acyl cyrrier protein; Escherichia coli [Hassan 2011]
- N-terminal hexahistidine-tagged apo-H protein; Escherichia coli [Nesbitt 2005]
- wild-type and mutant His-tagged LipB proteins; Escherichia coli [Zhao 2005]

Application:
- medicine (enzyme is considerably upregulated in patients with multiple-drug-resistant Mycobacterium tuberculosis); Mycobacterium tuberculosis [Ma 2006]

Names used:
- ACP: GcvH octanoyltransferase; Bacillus subtilis [Christensen 2011]
- ACP:protein-N-octanoyltransferase; Bacillus subtilis [Martin 2011]
- At1g47578; Arabidopsis thaliana [Ewald 2014a, Martins-Noguerol 2019]
- At4G31050; Arabidopsis thaliana [Martins-Noguerol 2019]
- AtLIP2p2; Arabidopsis thaliana [Martins-Noguerol 2019]
- bLT; Bos taurus [Fujiwara 2007]
- LIP2; Arabidopsis thaliana [Wada 2001, Ewald 2014b]
- LIP2P1; Arabidopsis thaliana [Martins-Noguerol 2019]
- Lip2p2; Arabidopsis thaliana [Ewald 2014a, Martins-Noguerol 2019]
- LIP3; Saccharomyces cerevisiae [Hermes 2013]
- LipB; Escherichia coli, Neurospora crassa, Pisum sativum, Mycobacterium tuberculosis, Plasmodium falciparum [Zhao 2005, Jordan 2003, Jordan 1997, Nesbitt 2005, Ma 2006, Guenther 2009, Hassan 2011]
- LipB octanoyltransferase; Escherichia coli [Hermes 2009]
- LipM; Bacillus subtilis [Christensen 2010, Martin 2011, Christensen 2011]
- lipoate/octanoate transferase; Escherichia coli [Jordan 1997]
- lipoyl (octanoyl)-acyl carrier protein:protein transferase; Escherichia coli [Jordan 2003, Jordan 1997]
- lipoyl(octanoyl) transferase; Bos taurus [Fujiwara 2007]
- lipoyl(octanoyl) transferase 2; Homo sapiens [Bernardinelli 2017]
- lipoyl(octanoyl)-[acyl-carrier-protein]-protein N-lipoyltransferase; Escherichia coli [Jordan 1997]
- lipoyl(octanoyl)transferase; Escherichia coli [Jordan 1997, Nesbitt 2005]
- lipoyltransferase; Escherichia coli, Bos taurus [Jordan 1997, Fujiwara 2007]
- LIPT2; Homo sapiens, Mus musculus [Bernardinelli 2017, Cao 2018]
- octanoyl (lipoyl): N-octanoyl (lipoyl) transferase; Plasmodium falciparum [Guenther 2009]
- octanoyl-[acyl carrier protein {ACP}]:protein N-octanoyltransferase; Escherichia coli [Hermes 2009]
- octanoyl-[acyl carrier protein]-protein N-octanoyltransferase; Escherichia coli [Jordan 1997]
- octanoyl-[acyl carrier protein]:protein N-octanoyltransferase; Escherichia coli [Zhao 2005]
- octanoyl-acyl carrier protein:protein-N-octanoyltransferase; Bacillus subtilis [Martin 2011]
- octanoyltransferase LipM; Bacillus subtilis [Christensen 2010]
- plastidial octanoyltransferase; Arabidopsis thaliana [Martins-Noguerol 2019]

References:
[Zhao 2005] Zhao, X.; Miller, J.R.; Cronan, J.E. The reaction of LipB, the octanoyl-[acyl carrier protein]:protein N-octanoyltransferase of lipoic acid synthesis, proceeds through an acyl-enzyme intermediate (2005), Biochemistry, 44, 16737-16746.
[vanden Boom 1991] vanden Boom, T.J.; Reed, K.E.; Cronan, J.E. Lipoic acid metabolism in Escherichia coli: isolation of null mutants defective in lipoic acid biosynthesis, molecular cloning and characterization of the E. coli lip locus, and identification of the lipoylated protein of the glycine cleavage system (1991), J. Bacteriol., 173, 6411-6420.
[Jordan 2003] Jordan, S.W.; Cronan, J.E., Jr. The Escherichia coli lipB gene encodes lipoyl (octanoyl)-acyl carrier protein:protein transferase (2003), J. Bacteriol., 185, 1582-1589.
[Jordan 1997] Jordan, S.W.; Cronan, J.E. A new metabolic link. The acyl carrier protein of lipid synthesis donates lipoic acid to the pyruvate dehydrogenase complex in Escherichia coli (1997), J. Biol. Chem., 272, 17903-17906.
[Wada 2001] Wada, M.; Yasuno, R.; Jordan, S.W.; Cronan, J.E., Jr.; Wada, H. Lipoic acid metabolism in Arabidopsis thaliana: cloning and characterization of a cDNA encoding lipoyltransferase (2001), Plant Cell Physiol., 42, 650-656.
[Nesbitt 2005] Nesbitt, N.M.; Baleanu-Gogonea, C.; Cicchillo, R.M.; Goodson, K.; Iwig, D.F.; Broadwater, J.A.; Haas, J.A.; Fox, B.G.; Booker, S.J. Expression, purification, and physical characterization of Escherichia coli lipoyl(octanoyl)transferase (2005), Protein Expr. Purif., 39, 269-282.
[Ma 2006] Ma, Q.; Zhao, X.; Nasser Eddine, A.; Geerlof, A.; Li, X.; Cronan, J.E.; Kaufmann, S.H.; Wilmanns, M. The Mycobacterium tuberculosis LipB enzyme functions as a cysteine/lysine dyad acyltransferase (2006), Proc. Natl. Acad. Sci. USA, 103, 8662-8667.
[Fujiwara 2007] Fujiwara, K.; Hosaka, H.; Matsuda, M.; Okamura-Ikeda, K.; Motokawa, Y.; Suzuki, M.; Nakagawa, A.; Taniguchi, H. Crystal structure of bovine lipoyltransferase in complex with lipoyl-AMP (2007), J. Mol. Biol., 371, 222-234.
[Hermes 2009] Hermes, F.A.; Cronan, J.E. Scavenging of cytosolic octanoic acid by mutant LplA lipoate ligases allows growth of Escherichia coli strains lacking the LipB octanoyltransferase of lipoic acid synthesis (2009), J. Bacteriol., 191, 6796-6803.
[Guenther 2009] Guenther, S.; Matuschewski, K.; Mueller, S. Knockout studies reveal an important role of Plasmodium lipoic acid protein ligase A1 for asexual blood stage parasite survival (2009), PLoS ONE, 4, e5510.
[Christensen 2010] Christensen, Q.H.; Cronan, J.E. Lipoic acid synthesis: a new family of octanoyltransferases generally annotated as lipoate protein ligases (2010), Biochemistry, 49, 10024-10036.
[Hassan 2011] Hassan, B.H.; Cronan, J.E. Protein-protein interactions in assembly of lipoic acid on the 2-oxoacid dehydrogenases of aerobic metabolism (2011), J. Biol. Chem., 286, 8263-8276.
[Martin 2011] Martin, N.; Christensen, Q.H.; Mansilla, M.C.; Cronan, J.E.; de Mendoza, D. A novel two-gene requirement for the octanoyltransfer reaction of Bacillus subtilis lipoic acid biosynthesis (2011), Mol. Microbiol., 80, 335-349.
[Christensen 2011] Christensen, Q.H.; Martin, N.; Mansilla, M.C.; de Mendoza, D.; Cronan, J.E. A novel amidotransferase required for lipoic acid cofactor assembly in Bacillus subtilis (2011), Mol. Microbiol., 80, 350-363.
[Ewald 2014a] Ewald, R.; Hoffmann, C.; Neuhaus, E.; Bauwe, H. Two redundant octanoyltransferases and one obligatory lipoyl synthase provide protein-lipoylation autonomy to plastids of Arabidopsis (2014), Plant Biol., 16, 35-42.
[Ewald 2014b] Ewald, R.; Hoffmann, C.; Florian, A.; Neuhaus, E.; Fernie, A.R.; Bauwe, H. Lipoate-protein ligase and octanoyltransferase are essential for protein lipoylation in mitochondria of Arabidopsis (2014), Plant Physiol., 165, 978-990.
[Hermes 2013] Hermes, F.A.; Cronan, J.E. The role of the Saccharomyces cerevisiae lipoate protein ligase homologue, Lip3, in lipoic acid synthesis (2013), Yeast, 30, 415-427.
[Martins-Noguerol 2019] Martins-Noguerol, R.; Moreno-Perez, A.J.; Acket, S.; Makni, S.; Garces, R.; Troncoso-Ponce, A.; Salas, J.J.; Thomasset, B.; Martinez-Force, E. Lipidomic analysis of plastidial octanoyltransferase mutants of Arabidopsis thaliana (2019), Metabolites, 9, 209 .
[Bernardinelli 2017] Bernardinelli, E.; Costa, R.; Scantamburlo, G.; To, J.; Morabito, R.; Nofziger, C.; Doerrier, C.; Krumschnabel, G.; Paulmichl, M.; Dossena, S. Mis-targeting of the mitochondrial protein LIPT2 leads to apoptotic cell death (2017), PLoS ONE, 12, e0179591 .
[Cao 2018] Cao, X.; Zhu, L.; Song, X.; Hu, Z.; Cronan, J. Protein moonlighting elucidates the essential human pathway catalyzing lipoic acid assembly on its cognate enzymes (2018), Proc. Natl. Acad. Sci. USA, 115, E7063-E7072 .